heterotrimeric G-protein GTPase
Rhea reaction RHEA:19669 (part 10 of 11)

Enzyme classification: EC 3.6.5.1, heterotrimeric G-protein GTPase; EC 3.6.5.n1, elongation factor 4; EC 3.6.5.2, small monomeric GTPase; EC 3.6.5.3, protein-synthesizing GTPase; EC 3.6.5.4, signal-recognition-particle GTPase; EC 3.6.5.5, dynamin GTPase; EC 3.6.5.6, tubulin GTPase
Equation: GTP + H2O = GDP + phosphate + H(+)
Participants:
- GTP [GTP(4−)]: CHEBI:37565; formula C10H12N5O14P3, charge -4; SMILES Nc1nc2c(ncn2[C@@H]2O[C@H](COP(=O)([O-])OP(=O)([O-])OP(=O)([O-])[O-])[C@@H](O)[C@H]2O)c(=O)[nH]1
- H2O [water]: CHEBI:15377; formula H2O, charge 0; SMILES O
- GDP [GDP(3−)]: CHEBI:58189; formula C10H12N5O11P2, charge -3; SMILES Nc1nc2c(ncn2[C@@H]2O[C@H](COP(=O)([O-])OP(=O)([O-])[O-])[C@@H](O)[C@H]2O)c(=O)[nH]1
- phosphate [hydrogenphosphate]: CHEBI:43474; formula HO4P, charge -2; SMILES O=P([O-])([O-])O
- H(+) [hydron]: CHEBI:15378; formula H, charge 1; SMILES [H+]
Reaction SMILES (left to right): NC1=NC2=C(N=CN2[C@@H]2O[C@H](COP(=O)([O-])OP(=O)([O-])OP(=O)([O-])[O-])[C@@H](O)[C@H]2O)C(=O)N1.[H]O[H]>>NC1=NC2=C(N=CN2[C@@H]2O[C@H](COP(=O)([O-])OP(=O)([O-])[O-])[C@@H](O)[C@H]2O)C(=O)N1.O=P([O-])([O-])O.[H+]
Status: approved, chemically balanced.
Gene Ontology function: GO:0003924 GTPase activity
Cross-references: Reactome R-HSA-8851494.6; EcoCyc RXN0-5462; MetaCyc RXN0-5462; KEGG R00335
Comment: RHEA:19669 part of RHEA:64904 RHEA:19669 part of RHEA:83279
Specific form of: a ribonucleoside 5'-triphosphate + H2O = a ribonucleoside 5'-diphosphate + phosphate + H(+) (RHEA:23680)

- Salmonella arizonae (strain ATCC BAA-731 / CDC346-86 / RSK2980): lepA, Elongation factor 4 (A9MGX5; by sequence model); tuf1, Elongation factor Tu (A9MHG0; physiological direction left-to-right; by sequence model)
- Salmonella choleraesuis (strain SC-B67): tuf1, Elongation factor Tu (Q57H76; physiological direction left-to-right; by sequence model); lepA, Elongation factor 4 (Q57LC8; by sequence model)
- Salmonella dublin (strain CT_02021853): lepA, Elongation factor 4 (B5FRC7; by sequence model)
- Salmonella enteritidis PT4 (strain P125109): lepA, Elongation factor 4 (B5QTV0; by sequence model)
- Salmonella gallinarum (strain 287/91 / NCTC 13346): lepA, Elongation factor 4 (B5RD51; by sequence model)
- Salmonella heidelberg (strain SL476): lepA, Elongation factor 4 (B4TE17; by sequence model)
- Salmonella newport (strain SL254): lepA, Elongation factor 4 (B4T1G0; by sequence model)
- Salmonella paratyphi A (strain AKU_12601): lepA, Elongation factor 4 (B5BAS8; by sequence model)
- Salmonella paratyphi A (strain ATCC 9150 / SARB42): tuf1, Elongation factor Tu (Q5PIW4; physiological direction left-to-right; by sequence model); lepA, Elongation factor 4 (Q5PNC0; by sequence model)
- Salmonella paratyphi B (strain ATCC BAA-1250 / SPB7): tuf1, Elongation factor Tu (A9MT05; physiological direction left-to-right; by sequence model)
- Salmonella paratyphi C (strain RKS4594): lepA, Elongation factor 4 (C0PYG5; by sequence model)
- Salmonella schwarzengrund (strain CVM19633): lepA, Elongation factor 4 (B4TS16; by sequence model)
- Salmonella typhi: tufA, Elongation factor Tu (P0A1H6; physiological direction left-to-right; by sequence model); lepA, Elongation factor 4 (P0A1W5; by sequence model)
- Scheffersomyces stipitis (strain ATCC 58785 / CBS 6054 / NBRC 10063 / NRRL Y-11545) (Yeast) (Pichia stipitis): SAR1, Small COPII coat GTPase SAR1 (A3LTA2)
- Schizophyllum commune (Split gill fungus): TUB-1A, Tubulin alpha-1A chain (P49741; physiological direction left-to-right; by similarity); TUB-1B, Tubulin alpha-1B chain (P49742; physiological direction left-to-right; by similarity); RHO3, GTP-binding protein Rho3 (Q9P8J9; physiological direction left-to-right; by similarity)
- Schizosaccharomyces japonicus (strain yFS275 / FY16936) (Fission yeast): guf1, Translation factor guf1, mitochondrial (B6K6L6; by sequence model)
- Sendai virus (strain Enders) (SeV): L, RNA-directed RNA polymerase L (P06829; by similarity)
- Sendai virus (strain Fushimi) (SeV): L, RNA-directed RNA polymerase L (Q06996; by similarity)
- Sendai virus (strain Hamamatsu) (SeV): L, RNA-directed RNA polymerase L (Q9DUD8; by similarity)
- Sendai virus (strain Ohita) (SeV): L, RNA-directed RNA polymerase L (O55528; by similarity)
- Sendai virus (strain Z) (SeV) (Sendai virus (strain HVJ)): L, RNA-directed RNA polymerase L (P06447; by similarity)
- Serratia proteamaculans (strain 568): tuf1, Elongation factor Tu 1 (A8G8E0; physiological direction left-to-right; by sequence model); lepA, Elongation factor 4 (A8GI27; by sequence model); tuf2, Elongation factor Tu 2 (A8GKK1; physiological direction left-to-right; by sequence model)
- Shewanella amazonensis (strain ATCC BAA-1098 / SB2B): tuf1, Elongation factor Tu (A1S204; physiological direction left-to-right; by sequence model); lepA, Elongation factor 4 (A1S3X9; by sequence model)
- Shewanella baltica (strain OS155 / ATCC BAA-1091): lepA, Elongation factor 4 (A3D1V4; by sequence model); tuf1, Elongation factor Tu 1 (A3DA74; physiological direction left-to-right; by sequence model); tuf2, Elongation factor Tu 2 (A3DBA0; physiological direction left-to-right; by sequence model)
- Shewanella baltica (strain OS185): tuf1, Elongation factor Tu (A6WHR4; physiological direction left-to-right; by sequence model); lepA, Elongation factor 4 (A6WKQ5; by sequence model)
- Shewanella baltica (strain OS195): tuf1, Elongation factor Tu 1 (A9KW88; physiological direction left-to-right; by sequence model); tuf2, Elongation factor Tu 2 (A9KWA0; physiological direction left-to-right; by sequence model); lepA, Elongation factor 4 (A9L5N4; by sequence model)
- Shewanella baltica (strain OS223): lepA, Elongation factor 4 (B8EBQ4; by sequence model)
- Shewanella denitrificans (strain OS217 / ATCC BAA-1090 / DSM 15013): lepA, Elongation factor 4 (Q12KH9; by sequence model); tuf, Elongation factor Tu (Q12SW1; physiological direction left-to-right; by sequence model)
- Shewanella frigidimarina (strain NCIMB 400): lepA, Elongation factor 4 (Q07YZ4; by sequence model); tuf2, Elongation factor Tu 2 (Q089Q6; physiological direction left-to-right; by sequence model); tuf1, Elongation factor Tu 1 (Q089R8; physiological direction left-to-right; by sequence model)
- Shewanella halifaxensis (strain HAW-EB4): lepA, Elongation factor 4 (B0TIV5; by sequence model); tuf1, Elongation factor Tu (B0TM14; physiological direction left-to-right; by sequence model)
- Shewanella loihica (strain ATCC BAA-1088 / PV-4): tuf1, Elongation factor Tu 1 (A3Q968; physiological direction left-to-right; by sequence model); tuf2, Elongation factor Tu 2 (A3Q980; physiological direction left-to-right; by sequence model); lepA, Elongation factor 4 (A3QBS5; by sequence model)
- Shewanella pealeana (strain ATCC 700345 / ANG-SQ1): tuf1, Elongation factor Tu (A8GYW2; physiological direction left-to-right; by sequence model); lepA, Elongation factor 4 (A8H1C5; by sequence model)
- Shewanella piezotolerans (strain WP3 / JCM 13877): lepA, Elongation factor 4 (B8CQJ7; by sequence model)
- Shewanella putrefaciens (Pseudomonas putrefaciens): tuf, Elongation factor Tu (P33169; physiological direction left-to-right; by sequence model)
- Shewanella putrefaciens (strain CN-32 / ATCC BAA-453): lepA, Elongation factor 4 (A4Y4K2; by sequence model); tuf1, Elongation factor Tu (A4YBY5; physiological direction left-to-right; by sequence model)
- Shewanella sediminis (strain HAW-EB3): lepA, Elongation factor 4 (A8FSD4; by sequence model); tuf, Elongation factor Tu (A8G1F0; physiological direction left-to-right; by sequence model)
- Shewanella sp. (strain ANA-3): tuf1, Elongation factor Tu (A0KRL0; physiological direction left-to-right; by sequence model); lepA, Elongation factor 4 (A0KZN4; by sequence model)
- Shewanella sp. (strain MR-4): lepA, Elongation factor 4 (Q0HG96; by sequence model); tuf2, Elongation factor Tu 2 (Q0HNT9; physiological direction left-to-right; by sequence model); tuf1, Elongation factor Tu 1 (Q0HNV1; physiological direction left-to-right; by sequence model)
- Shewanella sp. (strain MR-7): lepA, Elongation factor 4 (Q0HSI9; by sequence model); tuf2, Elongation factor Tu 2 (Q0I0A7; physiological direction left-to-right; by sequence model); tuf1, Elongation factor Tu 1 (Q0I0B9; physiological direction left-to-right; by sequence model)
- Shewanella sp. (strain W3-18-1): lepA, Elongation factor 4 (A1RMC9; by sequence model)
- Shewanella woodyi (strain ATCC 51908 / MS32): lepA, Elongation factor 4 (B1KI55; by sequence model)
- Shigella boydii serotype 18 (strain CDC 3083-94 / BS512): lepA, Elongation factor 4 (B2TYI0; by sequence model)
- Shigella boydii serotype 4 (strain Sb227): tuf1, Elongation factor Tu (Q31VV0; physiological direction left-to-right; by sequence model); lepA, Elongation factor 4 (Q31XR8; by sequence model)
- Shigella dysenteriae serotype 1 (strain Sd197): tuf1, Elongation factor Tu (Q32B27; physiological direction left-to-right; by sequence model); lepA, Elongation factor 4 (Q32CV2; by sequence model)
- Shigella flexneri: bipA, Large ribosomal subunit assembly factor BipA (P0A3B4; by sequence model); lepA, Elongation factor 4 (P60788; by sequence model); tufA, Elongation factor Tu (Q83JC4; physiological direction left-to-right; by sequence model)
- Shigella flexneri serotype 5b (strain 8401): tuf2, Elongation factor Tu 2 (Q0SY20; physiological direction left-to-right; by sequence model); tuf1, Elongation factor Tu 1 (Q0SZX8; physiological direction left-to-right; by sequence model); lepA, Elongation factor 4 (Q0T1T6; by sequence model)
- Shigella sonnei (strain Ss046): tuf2, Elongation factor Tu 2 (Q3YV04; physiological direction left-to-right; by sequence model); tuf1, Elongation factor Tu 1 (Q3YWT3; physiological direction left-to-right; by sequence model); lepA, Elongation factor 4 (Q3YYU7; by sequence model)
- Shouchella clausii (strain KSM-K16) (Alkalihalobacillus clausii): lepA, Elongation factor 4 (Q5WHG5; by sequence model); tuf, Elongation factor Tu (Q5WLR4; physiological direction left-to-right; by sequence model)
- Simian virus 41 (SV41): L, RNA-directed RNA polymerase L (P35341; by similarity)
- Sinorhizobium medicae (strain WSM419) (Ensifer medicae): tuf1, Elongation factor Tu (A6U842; physiological direction left-to-right; by sequence model)
- Sinorhizobium sp: cobW, Zinc chaperone CobW (P29937; physiological direction left-to-right; by similarity)
- Snakehead rhabdovirus (SHRV): L, RNA-directed RNA polymerase L (Q9QJT4; by similarity)
- Sodalis glossinidius (strain morsitans): tuf1, Elongation factor Tu (Q2NQL7; physiological direction left-to-right; by sequence model); lepA, Elongation factor 4 (Q2NS11; by sequence model)
- Solanum lycopersicum (Tomato) (Lycopersicon esculentum): Signal recognition particle subunit SRP54 1 (P49971; physiological direction left-to-right; by similarity); Signal recognition particle subunit SRP54 2 (P49972; physiological direction left-to-right; by similarity)
- Solanum tuberosum (Potato): ADP-ribosylation factor 1 (P51824; by similarity)
- Solibacter usitatus (strain Ellin6076): lepA, Elongation factor 4 (Q01SV7; by sequence model); tuf1, Elongation factor Tu (Q01SX2; physiological direction left-to-right; by sequence model)
- Sonchus yellow net virus (SYNV): L, RNA-directed RNA polymerase L (P31332; by similarity)
- Sorangium cellulosum (strain So ce56) (Polyangium cellulosum (strain So ce56)): tuf1, Elongation factor Tu (A9ETD1; physiological direction left-to-right; by sequence model); lepA, Elongation factor 4 (A9GWZ4; by sequence model)
- Sordaria macrospora (strain ATCC MYA-333 / DSM 997 / K(L3346) / K-hell): GUF1, Translation factor GUF1, mitochondrial (D1ZET3; by sequence model); TUBA, Tubulin alpha chain (Q92335; physiological direction left-to-right; by similarity)
- Sorghum bicolor (Sorghum) (Sorghum vulgare): Sb10g003070, Translation factor GUF1 homolog, mitochondrial (C5Z3W1; by sequence model)
- Sphingopyxis alaskensis (strain DSM 13593 / LMG 18877 / RB2256) (Sphingomonas alaskensis): tuf, Elongation factor Tu (Q1GP97; physiological direction left-to-right; by sequence model); lepA, Elongation factor 4 (Q1GRH5; by sequence model)
- Spirochaeta aurantia: tuf, Elongation factor Tu (P42478; physiological direction left-to-right; by sequence model)
- Spironucleus vortens: Eukaryotic translation initiation factor 2 subunit gamma (O36041; by similarity)
- Spring viremia of carp virus (Rhabdovirus carpia): L, RNA-directed RNA polymerase L (Q91DR9; by similarity)
- Staphylococcus aureus (strain COL): lepA, Elongation factor 4 (Q5HFH6; by sequence model); tuf, Elongation factor Tu (Q5HIC7; physiological direction left-to-right; by sequence model)
- Staphylococcus aureus (strain JH1): tuf, Elongation factor Tu (A6TZ25; physiological direction left-to-right; by sequence model); lepA, Elongation factor 4 (A6U257; by sequence model)
- Staphylococcus aureus (strain JH9): tuf, Elongation factor Tu (A5IQA2; physiological direction left-to-right; by sequence model); lepA, Elongation factor 4 (A5ITB2; by sequence model)
- Staphylococcus aureus (strain MRSA252): lepA, Elongation factor 4 (Q6GGB6; by sequence model); tuf, Elongation factor Tu (Q6GJC0; physiological direction left-to-right; by sequence model)
- Staphylococcus aureus (strain MSSA476): lepA, Elongation factor 4 (Q6G8Y3; by sequence model); tuf, Elongation factor Tu (Q6GBT9; physiological direction left-to-right; by sequence model)
- Staphylococcus aureus (strain MW2): tuf, Elongation factor Tu (P64029; physiological direction left-to-right; by sequence model); lepA, Elongation factor 4 (Q8NWA7; by sequence model)
- Staphylococcus aureus (strain Mu3 / ATCC 700698): tuf, Elongation factor Tu (A7WYX6; physiological direction left-to-right; by sequence model); lepA, Elongation factor 4 (A7X2Y7; by sequence model)
- Staphylococcus aureus (strain Mu50 / ATCC 700699): tuf, Elongation factor Tu (P64028; physiological direction left-to-right; by sequence model); lepA, Elongation factor 4 (P65271; by sequence model)
- Staphylococcus aureus (strain NCTC 8325 / PS 47): lepA, Elongation factor 4 (Q2FXY7; by sequence model); tuf, Elongation factor Tu (Q2G0N0; physiological direction left-to-right; by sequence model)
- Staphylococcus aureus (strain Newman): tuf, Elongation factor Tu (A6QEK0; physiological direction left-to-right; by sequence model); lepA, Elongation factor 4 (A6QHC7; by sequence model)
- Staphylococcus aureus (strain USA300 / TCH1516): tuf, Elongation factor Tu (A8YZP5; physiological direction left-to-right; by sequence model); lepA, Elongation factor 4 (A8Z4C4; by sequence model)
- Staphylococcus aureus (strain USA300): lepA, Elongation factor 4 (Q2FGD9; by sequence model); tuf, Elongation factor Tu (Q2FJ92; physiological direction left-to-right; by sequence model)
- Staphylococcus aureus (strain bovine RF122 / ET3-1): tuf, Elongation factor Tu (Q2YSB3; physiological direction left-to-right; by sequence model); lepA, Elongation factor 4 (Q2YT42; by sequence model)
- Staphylococcus carnosus (strain TM300): tuf, Elongation factor Tu (B9DKV8; physiological direction left-to-right; by sequence model); lepA, Elongation factor 4 (B9DNK4; by sequence model)
- Staphylococcus epidermidis (strain ATCC 12228 / FDA PCI 1200): lepA, Elongation factor 4 (Q8CP13; by sequence model); tuf, Elongation factor Tu (Q8CQ81; physiological direction left-to-right; by sequence model)
- Staphylococcus epidermidis (strain ATCC 35984 / DSM 28319 / BCRC 17069 / CCUG 31568 / BM 3577 / RP62A): lepA, Elongation factor 4 (Q5HNW2; by sequence model); tuf, Elongation factor Tu (Q5HRK4; physiological direction left-to-right; by sequence model)
- Staphylococcus haemolyticus (strain JCSC1435): tuf, Elongation factor Tu (Q4L3K9; physiological direction left-to-right; by sequence model); lepA, Elongation factor 4 (Q4L6T4; by sequence model)
- Staphylococcus saprophyticus subsp. saprophyticus (strain ATCC 15305 / DSM 20229 / NCIMB 8711 / NCTC 7292 / S-41): tuf, Elongation factor Tu (Q49V58; physiological direction left-to-right; by sequence model); lepA, Elongation factor 4 (Q49Y26; by sequence model)
- Staphylococcus warneri: tuf, Elongation factor Tu (Q93PU8; physiological direction left-to-right; by sequence model)
- Staphylothermus marinus (strain ATCC 43588 / DSM 3639 / JCM 9404 / F1): srp54, Signal recognition particle 54 kDa protein (A3DML3; by sequence model); tuf, Elongation factor 1-alpha (A3DMQ1; physiological direction left-to-right; by sequence model)
- Stenotrophomonas maltophilia (strain K279a): lepA, Elongation factor 4 (B2FQC4; by sequence model)
- Stenotrophomonas maltophilia (strain R551-3): lepA, Elongation factor 4 (B4SRL3; by sequence model)
- Stephanocyclus meneghinianus (Diatom) (Cyclotella meneghiniana): tufA, Elongation factor Tu, chloroplastic (P50373; physiological direction left-to-right; by sequence model)
- Stigeoclonium helveticum (Green alga): tufA, Elongation factor Tu, chloroplastic (Q06SH3; physiological direction left-to-right; by sequence model)
- Streptococcus agalactiae serotype III (strain NEM316): lepA, Elongation factor 4 (P65273; by sequence model); tuf, Elongation factor Tu (Q8E645; physiological direction left-to-right; by sequence model)
- Streptococcus agalactiae serotype Ia (strain ATCC 27591 / A909 / CDC SS700): lepA, Elongation factor 4 (Q3K1F9; by sequence model); tuf, Elongation factor Tu (Q3K1U4; physiological direction left-to-right; by sequence model)
- Streptococcus agalactiae serotype V (strain ATCC BAA-611 / 2603 V/R): lepA, Elongation factor 4 (P65274; by sequence model); tuf, Elongation factor Tu (Q8E0H1; physiological direction left-to-right; by sequence model)
- Streptococcus equi subsp. equi (strain 4047): lepA, Elongation factor 4 (C0M8H9; by sequence model)
- Streptococcus equi subsp. zooepidemicus (strain H70): lepA, Elongation factor 4 (C0MDV7; by sequence model)
- Streptococcus equi subsp. zooepidemicus (strain MGCS10565): lepA, Elongation factor 4 (B4U3G9; by sequence model); tuf, Elongation factor Tu (B4U3U1; physiological direction left-to-right; by sequence model)
- Streptococcus gordonii (strain Challis / ATCC 35105 / BCRC 15272 / CH1 / DL1 / V288): tuf, Elongation factor Tu (A8AWA0; physiological direction left-to-right; by sequence model); lepA, Elongation factor 4 (A8AWG3; by sequence model)
- Streptococcus mutans serotype c (strain ATCC 700610 / UA159): tuf, Elongation factor Tu (P72483; physiological direction left-to-right; by sequence model); ffh, Signal recognition particle protein (Q54431; by sequence model); ftsY, Signal recognition particle receptor FtsY (Q8CWX8; by sequence model); lepA, Elongation factor 4 (Q8DTF3; by sequence model)
- Streptococcus oralis: tuf, Elongation factor Tu (P33170; physiological direction left-to-right; by sequence model)
- Streptococcus pneumoniae (strain 70585): lepA, Elongation factor 4 (C1C7G9; by sequence model); tuf, Elongation factor Tu (C1C881; physiological direction left-to-right; by sequence model)
- Streptococcus pneumoniae (strain ATCC 700669 / Spain 23F-1): tuf, Elongation factor Tu (B8ZL95; physiological direction left-to-right; by sequence model); lepA, Elongation factor 4 (B8ZQ69; by sequence model)
- Streptococcus pneumoniae (strain ATCC BAA-255 / R6): tuf, Elongation factor Tu (P64031; physiological direction left-to-right; by sequence model); lepA, Elongation factor 4 (Q8DPN5; by sequence model)
- Streptococcus pneumoniae (strain Hungary19A-6): lepA, Elongation factor 4 (B1IC02; by sequence model); tuf, Elongation factor Tu (B1ICR4; physiological direction left-to-right; by sequence model)
- Streptococcus pneumoniae (strain JJA): lepA, Elongation factor 4 (C1CEG3; by sequence model); tuf, Elongation factor Tu (C1CF71; physiological direction left-to-right; by sequence model)
- Streptococcus pneumoniae (strain P1031): lepA, Elongation factor 4 (C1CKU6; by sequence model); tuf, Elongation factor Tu (C1CLI6; physiological direction left-to-right; by sequence model)
- Streptococcus pneumoniae (strain Taiwan19F-14): lepA, Elongation factor 4 (C1CR98; by sequence model); tuf, Elongation factor Tu (C1CSB0; physiological direction left-to-right; by sequence model)
- Streptococcus pneumoniae serotype 19F (strain G54): lepA, Elongation factor 4 (B5E4T8; by sequence model); tuf, Elongation factor Tu (B5E653; physiological direction left-to-right; by sequence model)
- Streptococcus pneumoniae serotype 2 (strain D39 / NCTC 7466): lepA, Elongation factor 4 (Q04KB7; by sequence model); tuf, Elongation factor Tu (Q04N79; physiological direction left-to-right; by sequence model)
- Streptococcus pneumoniae serotype 4 (strain ATCC BAA-334 / TIGR4): tuf, Elongation factor Tu (P64030; physiological direction left-to-right; by sequence model); lepA, Elongation factor 4 (Q97QK5; by sequence model)
- Streptococcus pyogenes serotype M1: tuf, Elongation factor Tu (P69952; physiological direction left-to-right; by sequence model); lepA, Elongation factor 4 (Q99ZV8; by sequence model)
- Streptococcus pyogenes serotype M12 (strain MGAS2096): lepA, Elongation factor 4 (Q1JC06; by sequence model); tuf, Elongation factor Tu (Q1JCT6; physiological direction left-to-right; by sequence model)
- Streptococcus pyogenes serotype M12 (strain MGAS9429): lepA, Elongation factor 4 (Q1JLY8; by sequence model); tuf, Elongation factor Tu (Q1JMR3; physiological direction left-to-right; by sequence model)
- Streptococcus pyogenes serotype M18 (strain MGAS8232): lepA, Putative elongation factor 4 (Q8P173); tuf, Elongation factor Tu (Q8P1W4; physiological direction left-to-right; by sequence model)
- Streptococcus pyogenes serotype M2 (strain MGAS10270): lepA, Elongation factor 4 (Q1JH37; by sequence model); tuf, Elongation factor Tu (Q1JHV6; physiological direction left-to-right; by sequence model)
- Streptococcus pyogenes serotype M28 (strain MGAS6180): lepA, Elongation factor 4 (Q48TU0; by sequence model); tuf, Elongation factor Tu (Q48UK5; physiological direction left-to-right; by sequence model)
- Streptococcus pyogenes serotype M3 (strain ATCC BAA-595 / MGAS315): tuf, Elongation factor Tu (P0DA82; physiological direction left-to-right; by sequence model); lepA, Elongation factor 4 (P0DC22; by sequence model)
- Streptococcus pyogenes serotype M3 (strain SSI-1): tuf, Elongation factor Tu (P0DA83; physiological direction left-to-right; by sequence model); lepA, Elongation factor 4 (P0DC23; by sequence model)
- Streptococcus pyogenes serotype M4 (strain MGAS10750): lepA, Elongation factor 4 (Q1J6V6; by sequence model); tuf, Elongation factor Tu (Q1J7N4; physiological direction left-to-right; by sequence model)
- Streptococcus pyogenes serotype M49 (strain NZ131): tuf, Elongation factor Tu (B5XKI1; physiological direction left-to-right; by sequence model); lepA, Elongation factor 4 (B5XLC6; by sequence model)
- Streptococcus pyogenes serotype M5 (strain Manfredo): tuf, Elongation factor Tu (A2RFQ4; physiological direction left-to-right; by sequence model)
- Streptococcus pyogenes serotype M6 (strain ATCC BAA-946 / MGAS10394): lepA, Elongation factor 4 (Q5XCD2; by sequence model); tuf, Elongation factor Tu (Q5XD49; physiological direction left-to-right; by sequence model)
- Streptococcus sanguinis (strain SK36): tuf, Elongation factor Tu (A3CP09; physiological direction left-to-right; by sequence model)
- Streptococcus suis (strain 05ZYH33): tuf, Elongation factor Tu (A4VTQ7; physiological direction left-to-right; by sequence model); lepA, Elongation factor 4 (A4VUL8; by sequence model)
- Streptococcus suis (strain 98HAH33): tuf, Elongation factor Tu (A4VZZ3; physiological direction left-to-right; by sequence model); lepA, Elongation factor 4 (A4W0W0; by sequence model)
- Streptococcus thermophilus (strain ATCC BAA-250 / LMG 18311): lepA, Elongation factor 4 (Q5M4M2; by sequence model); tuf, Elongation factor Tu (Q5M5I8; physiological direction left-to-right; by sequence model)
- Streptococcus thermophilus (strain ATCC BAA-491 / LMD-9): lepA, Elongation factor 4 (Q03KW7; by sequence model); tuf, Elongation factor Tu (Q03LX0; physiological direction left-to-right; by sequence model)
- Streptococcus thermophilus (strain CNRZ 1066): lepA, Elongation factor 4 (Q5M008; by sequence model); tuf, Elongation factor Tu (Q5M101; physiological direction left-to-right; by sequence model)
- Streptococcus uberis (strain ATCC BAA-854 / 0140J): tuf, Elongation factor Tu (B9DRL9; physiological direction left-to-right; by sequence model); lepA, Elongation factor 4 (B9DSE0; by sequence model)
- Streptomyces avermitilis (strain ATCC 31267 / DSM 46492 / JCM 5070 / NBRC 14893 / NCIMB 12804 / NRRL 8165 / MA-4680): tuf2, Elongation factor Tu 2 (Q826Z7; physiological direction left-to-right; by sequence model); lepA, Elongation factor 4 (Q82BZ3; by sequence model); tuf1, Elongation factor Tu 1 (Q82DQ0; physiological direction left-to-right; by sequence model)
- Streptomyces cinnamoneus (Streptoverticillium cinnamoneum): tuf, Elongation factor Tu (P95724; physiological direction left-to-right; by sequence model)
- Streptomyces coelicolor (strain ATCC BAA-471 / A3(2) / M145): tuf1, Elongation factor Tu-1 (P40174; physiological direction left-to-right; by sequence model); tuf3, Elongation factor Tu-3 (P40175; physiological direction left-to-right; by sequence model); lepA, Elongation factor 4 (Q9RDC9; by sequence model)
- Streptomyces collinus: tuf1, Elongation factor Tu-1 (Q53871; physiological direction left-to-right; by sequence model)
- Streptomyces griseus subsp. griseus (strain JCM 4626 / CBS 651.72 / NBRC 13350 / KCC S-0626 / ISP 5235): lepA, Elongation factor 4 (B1VY28; by sequence model)
- Streptomyces ramocissimus: tuf1, Elongation factor Tu-1 (P29542; physiological direction left-to-right; by sequence model); tuf2, Elongation factor Tu-2 (P29543; physiological direction left-to-right; by sequence model); tuf3, Elongation factor Tu-3 (P29544; physiological direction left-to-right; by sequence model)
- Stutzerimonas stutzeri (strain A1501) (Pseudomonas stutzeri): tuf1, Elongation factor Tu 1 (A4VHL6; physiological direction left-to-right; by sequence model); tuf2, Elongation factor Tu 2 (A4VHM8; physiological direction left-to-right; by sequence model); lepA, Elongation factor 4 (A4VIX2; by sequence model)
- Stylonychia lemnae (Ciliate): Tubulin alpha-1 chain (P07304; physiological direction left-to-right; by similarity); Tubulin alpha-2 chain (P09243; physiological direction left-to-right; by similarity)
- Sudan ebolavirus (strain Human/Uganda/Gulu/2000) (SEBOV) (Sudan Ebola virus): L, RNA-directed RNA polymerase L (Q5XX01; by similarity)
- Sudan ebolavirus (strain Maleo-79) (SEBOV) (Sudan Ebola virus): L, RNA-directed RNA polymerase L (Q66802; by similarity)
- Sulfolobus acidocaldarius (strain ATCC 33909 / DSM 639 / JCM 8929 / NBRC 15157 / NCIMB 11770): srp54, Signal recognition particle 54 kDa protein (O07853; by sequence model); tuf, Elongation factor 1-alpha (P17196; physiological direction left-to-right; by sequence model); ftsY, Signal recognition particle receptor FtsY (P27414; by sequence model)
- Sulfurimonas denitrificans (strain ATCC 33889 / DSM 1251) (Thiomicrospira denitrificans (strain ATCC 33889 / DSM 1251)): lepA, Elongation factor 4 (Q30Q17; by sequence model); tuf, Elongation factor Tu (Q30TQ5; physiological direction left-to-right; by sequence model)
- Sulfurisphaera tokodaii (strain DSM 16993 / JCM 10545 / NBRC 100140 / 7) (Sulfolobus tokodaii): srp54, Signal recognition particle 54 kDa protein (Q971S9; by sequence model); eif2g, Translation initiation factor 2 subunit gamma (Q975N8; by sequence model); tuf, Elongation factor 1-alpha (Q976B1; physiological direction left-to-right; by sequence model)
- Sulfurovum sp. (strain NBC37-1): tuf, Elongation factor Tu (A6Q6H4; physiological direction left-to-right; by sequence model)
- Sus scrofa (Pig): RND3, Rho-related GTP-binding protein RhoE (O77683; physiological direction left-to-right; by similarity); TUBA1A, Tubulin alpha-1A chain (P02550; physiological direction left-to-right; by similarity); EIF2S3, Eukaryotic translation initiation factor 2 subunit 3 (P20461; by similarity); CDC42, Cell division control protein 42 homolog (Q007T2; physiological direction left-to-right; by similarity); ARF6, ADP-ribosylation factor 6 (Q007T5; physiological direction left-to-right; by similarity); RAP2A, Ras-related protein Rap-2a (Q06AU2; by similarity); RAB3A, Ras-related protein Rab-3A (Q06AU3; physiological direction left-to-right; by similarity); RAB34, Ras-related protein Rab-34 (Q06AU4; physiological direction left-to-right; by similarity); RAB32, Ras-related protein Rab-32 (Q06AU5; physiological direction left-to-right; by similarity); RAB5A, Ras-related protein Rab-5A (Q06AU6; physiological direction left-to-right; by similarity); RAB1B, Ras-related protein Rab-1B (Q06AU7; physiological direction left-to-right; by similarity); NRAS, GTPase NRas (Q2MJK3; by similarity); GNAQ, Guanine nucleotide-binding protein G(q) subunit alpha (Q2PKF4; physiological direction left-to-right; by similarity); GNA11, Guanine nucleotide-binding protein subunit alpha-11 (Q2XSV9; physiological direction left-to-right; by similarity); TUBA1B, Tubulin alpha-1B chain (Q2XVP4; physiological direction left-to-right; by similarity); RAB27A, Ras-related protein Rab-27A (Q4LE85; physiological direction left-to-right; by similarity); RAB11A, Ras-related protein Rab-11A (Q52NJ1; physiological direction left-to-right; by similarity); RAB1A, Ras-related protein Rab-1A (Q52NJ2; physiological direction left-to-right; by similarity); SAR1A, Small COPII coat GTPase SAR1A (Q52NJ3; physiological direction left-to-right; by similarity); ARL3, ADP-ribosylation factor-like protein 3 (Q52NJ4; physiological direction left-to-right; by similarity); RAB14, Ras-related protein Rab-14 (Q52NJ6; physiological direction left-to-right; by similarity); GPN2, GPN-loop GTPase 2 (Q58DD9; physiological direction left-to-right; by similarity); SAR1B, Small COPII coat GTPase SAR1B (Q5PYH3; physiological direction left-to-right; by similarity); RHOT2, Mitochondrial Rho GTPase 2 (Q864R5; physiological direction left-to-right; by similarity); ENTPD1, Ectonucleoside triphosphate diphosphohydrolase 1 (Q9MYU4; physiological direction left-to-right; by similarity)
- Symbiobacterium thermophilum (strain DSM 24528 / JCM 14929 / IAM 14863 / T): tuf, Elongation factor Tu (Q67JU1; physiological direction left-to-right; by sequence model); lepA, Elongation factor 4 (Q67S76; by sequence model)
- Synechococcus elongatus (strain ATCC 33912 / PCC 7942 / FACHB-805) (Anacystis nidulans R2): tuf, Elongation factor Tu (P33171; physiological direction left-to-right; by sequence model); lepA, Elongation factor 4 (Q31R08; by sequence model); ffh, Signal recognition particle protein (Q55311; by sequence model)
- Synechococcus sp. (strain ATCC 27144 / PCC 6301 / SAUG 1402/1) (Anacystis nidulans): tuf, Elongation factor Tu (P18668; physiological direction left-to-right; by sequence model); lepA, Elongation factor 4 (Q5N390; by sequence model)
- Synechococcus sp. (strain CC9311): lepA, Elongation factor 4 (Q0ICF2; by sequence model); tuf, Elongation factor Tu (Q0ID59; physiological direction left-to-right; by sequence model)
- Synechococcus sp. (strain CC9605): lepA, Elongation factor 4 (Q3ALG5; by sequence model); tuf, Elongation factor Tu (Q3AMT6; physiological direction left-to-right; by sequence model)
- Synechococcus sp. (strain CC9902): tuf, Elongation factor Tu (Q3AW53; physiological direction left-to-right; by sequence model); lepA, Elongation factor 4 (Q3AWX3; by sequence model)
- Synechococcus sp. (strain JA-2-3B'a(2-13)) (Cyanobacteria bacterium Yellowstone B-Prime): tuf, Elongation factor Tu (Q2JMX7; physiological direction left-to-right; by sequence model); lepA, Elongation factor 4 (Q2JQ51; by sequence model)
- Synechococcus sp. (strain JA-3-3Ab) (Cyanobacteria bacterium Yellowstone A-Prime): tuf, Elongation factor Tu (Q2JUX4; physiological direction left-to-right; by sequence model); lepA, Elongation factor 4 (Q2JWR1; by sequence model)
- Synechococcus sp. (strain RCC307): lepA, Elongation factor 4 (A5GRE6; by sequence model); tuf, Elongation factor Tu (A5GW14; physiological direction left-to-right; by sequence model)
- Synechococcus sp. (strain WH7803): tuf, Elongation factor Tu (A5GIP0; physiological direction left-to-right; by sequence model); lepA, Elongation factor 4 (A5GMR2; by sequence model)
- Synechocystis sp. (strain ATCC 27184 / PCC 6803 / Kazusa): bipA, Large ribosomal subunit assembly factor BipA (P72749; by sequence model); ftsY, Signal recognition particle receptor FtsY (P73930; by sequence model); ffh, Signal recognition particle protein (P74214; by sequence model); tuf, Elongation factor Tu (P74227; physiological direction left-to-right; by sequence model); lepA, Elongation factor 4 (P74751; by sequence model)
- Syntrophobacter fumaroxidans (strain DSM 10017 / MPOB): lepA, Elongation factor 4 (A0LI00; by sequence model); tuf1, Elongation factor Tu (A0LIH6; physiological direction left-to-right; by sequence model)
- Syntrophomonas wolfei subsp. wolfei (strain DSM 2245B / Goettingen): tuf2, Elongation factor Tu 2 (Q0AUG3; physiological direction left-to-right; by sequence model); tuf1, Elongation factor Tu 1 (Q0AUH8; physiological direction left-to-right; by sequence model); lepA, Elongation factor 4 (Q0AWL9; by sequence model)
- Syntrophotalea carbinolica (strain DSM 2380 / NBRC 103641 / GraBd1) (Pelobacter carbinolicus): lepA, Elongation factor 4 (Q3A445; by sequence model); tuf2, Elongation factor Tu 2 (Q3A6P9; physiological direction left-to-right; by sequence model); tuf1, Elongation factor Tu 1 (Q3A6R2; physiological direction left-to-right; by sequence model)
- Syntrophus aciditrophicus (strain SB): tuf, Elongation factor Tu (Q2LQA3; physiological direction left-to-right; by sequence model); lepA, Elongation factor 4 (Q2LTN3; by sequence model)
- Taeniopygia guttata (Zebra finch) (Poephila guttata): ARL3, ADP-ribosylation factor-like protein 3 (B5FYQ0; physiological direction left-to-right; by similarity)
- Talaromyces marneffei (strain ATCC 18224 / CBS 334.59 / QM 7333) (Penicillium marneffei): guf1, Translation factor guf1, mitochondrial (B6QW35; by sequence model)
- Talaromyces stipitatus (strain ATCC 10500 / CBS 375.48 / QM 6759 / NRRL 1006) (Penicillium stipitatum): guf1, Translation factor guf1, mitochondrial (B8MS24; by sequence model)
- Taro vein chlorosis virus (TAVCV): L, RNA-directed RNA polymerase L (Q5GA85; by similarity)
- Teredinibacter turnerae (strain ATCC 39867 / T7901): tuf, Elongation factor Tu (C5BQ44; physiological direction left-to-right; by sequence model); lepA, Elongation factor 4 (C5BRN3; by sequence model)
- Terrimonas ferruginea (Flavobacterium ferrugineum): tuf, Elongation factor Tu (P42476; physiological direction left-to-right; by sequence model)
- Tetradesmus obliquus (Green alga) (Acutodesmus obliquus): tufA, Elongation factor Tu, chloroplastic (Q1KVS9; physiological direction left-to-right; by sequence model)
- Tetrahymena pyriformis: Tubulin alpha chain (P10872; physiological direction left-to-right; by similarity)
- Tetrahymena thermophila: Tubulin alpha chain (P41351; physiological direction left-to-right; by similarity)
- Thalassiosira pseudonana (Marine diatom) (Cyclotella nana): tufA, Elongation factor Tu, chloroplastic (A0T100; physiological direction left-to-right; by sequence model); THAPSDRAFT_40001, Translation factor GUF1 homolog, mitochondrial (B8BYH3; by sequence model)
- Theileria annulata: TA16990, Translation factor GUF1 homolog, mitochondrial (Q4UIN6; by sequence model)
- Theileria parva (East coast fever infection agent): tufA, Elongation factor Tu, apicoplast (Q4MYA4; physiological direction left-to-right; by sequence model)
- Thermoanaerobacter pseudethanolicus (strain ATCC 33223 / 39E) (Clostridium thermohydrosulfuricum): lepA, Elongation factor 4 (B0KA85; by sequence model)
- Thermoanaerobacter sp. (strain X514): lepA, Elongation factor 4 (B0K3Y4; by sequence model)
- Thermobifida fusca (strain YX): tuf, Elongation factor Tu (Q47LJ1; physiological direction left-to-right; by sequence model); lepA, Elongation factor 4 (Q47RQ0; by sequence model)
- Thermobispora bispora (strain ATCC 19993 / DSM 43833 / CBS 139.67 / JCM 10125 / KCTC 9307 / NBRC 14880 / R51): phoH2, Protein PhoH2 (D6Y851; by similarity)
- Thermococcus celer (strain ATCC 35543 / DSM 2476 / JCM 8558 / Vu 13): tuf, Elongation factor 1-alpha (P17197; physiological direction left-to-right; by sequence model)
- Thermococcus gammatolerans (strain DSM 15229 / JCM 11827 / EJ3): srp54, Signal recognition particle 54 kDa protein (C5A233; by sequence model); tuf, Elongation factor 1-alpha (C5A5P4; physiological direction left-to-right; by sequence model)
- Thermococcus kodakarensis (strain ATCC BAA-918 / JCM 12380 / KOD1) (Pyrococcus kodakaraensis (strain KOD1)): eif2g, Translation initiation factor 2 subunit gamma (Q5JDL3; by sequence model); tuf, Elongation factor 1-alpha (Q5JFZ4; physiological direction left-to-right; by sequence model); srp54, Signal recognition particle 54 kDa protein (Q5JJC8; by sequence model)
- Thermococcus onnurineus (strain NA1): srp54, Signal recognition particle 54 kDa protein (B6YSS1; by sequence model); tuf, Elongation factor 1-alpha (B6YVG2; physiological direction left-to-right; by sequence model); eif2g, Translation initiation factor 2 subunit gamma (B6YW69; by sequence model)
